One subsystem of iETEC_1333, a genome-scale metabolic model of Escherichia coli ETEC H10407: 6 reactions and 10 genes.

1. Glutaminase, EC 6.3.5.2, 4.3.3.6, 6.3.5.5, 1.4.7.1, 6.3.5.4, 3.5.1.2, 6.3.4.2, 1.4.1.13, 3.5.1.38
   L-Glutamine + H2O -> L-Glutamate + Ammonium  (periplasm)
   Genes: ETEC_3147

2. Glutamine synthetase, EC 6.3.1.2
   ATP + L-Glutamate + Ammonium -> ADP + L-Glutamine + H+ + Phosphate  (cytosol)
   Genes: ETEC_4139 or ETEC_1401

3. Glutaminase, EC 6.3.5.2, 4.3.3.6, 6.3.5.5, 1.4.7.1, 6.3.5.4, 3.5.1.2, 6.3.4.2, 1.4.1.13, 3.5.1.38
   L-Glutamine + H2O -> L-Glutamate + Ammonium  (cytosol)
   Genes: ETEC_1844 or ETEC_0537 or ETEC_1594

4. Glutamate Decarboxylase, EC 4.1.1.15
   L-Glutamate + H+ -> 4-Aminobutanoate + CO2  (cytosol)
   Genes: ETEC_1563

5. Glutamate dehydrogenase (NADP), EC 1.4.1.13, 1.4.1.3, 1.4.1.4
   L-Glutamate + H2O + Nicotinamide adenine dinucleotide phosphate <-> 2-Oxoglutarate + H+ + Nicotinamide adenine dinucleotide phosphate - reduced + Ammonium  (cytosol)
   Genes: ETEC_1793

6. Glutamate synthase (NADPH), EC 1.4.1.13
   2-Oxoglutarate + L-Glutamine + H+ + Nicotinamide adenine dinucleotide phosphate - reduced -> 2 L-Glutamate + Nicotinamide adenine dinucleotide phosphate  (cytosol)
   Genes: ETEC_3477 and ETEC_3478

Subsystem: Glutamate Metabolism